Regulon: H16_B1468 regulon
Species: Ralstonia metallidurans CH34
Database: RegPrecise 3
Regulator family: GntR/MocR
Regulator locus tag: Rmet_1126
Regulog: H16_B1468 - Ralstonia
Regulator type: Transcription factor
Size: 3 genes in 1 operons
Method: comparative genomics reconstruction; positions are relative to the first gene's start codon

Regulated operons:
- fdhA2-fdhD2-h16_B1468. Site: AACTGTACTCTTCCT-(10)-TTCTGTACGTCACGG at -66 (score 7.5). Genes: fdhA2 (Rmet_1124): Putative formate dehydrogenase oxidoreductase protein; fdhD2 (Rmet_1125): formate dehydrogenase family accessory protein FdhD; h16_B1468 (Rmet_1126): Transcriptional regulator, GntR family.
